aqp10b (ZFIN:ZDB-GENE-060503-57)
GO-CAM causal activity model. Organism: Danio rerio.

Annotated activities:
- aqp10b has glycerol transmembrane transporter activity [PMID 20149227]
- aqp10b has urea transmembrane transporter activity [PMID 20149227]
- aqp10b has water transmembrane transporter activity [PMID 20149227]